Insulin/FoxO signaling pathway in silkworm diapause eggs at onset of diapause
Early Molecular Events during Onset of Diapause in Silkworm Eggs Revealed by Transcriptome Analysis. Jing Gong, et al. Int J Mol Sci. 2020 Sep;21(17):6180. PMC7503879, F6

Potential insulin/FoxO signaling pathway in silkworm diapause eggs at onset of diapause. Blue text indicates downregulation, red text indicates upregulation, and black text indicates that neither up- nor downregulation was confirmed in this study. INS, insulin; IGF1, insulin-like growth factor 1; IRS, insulin receptor substrate 1-B; PI3k, phosphatidylinositol 3-kinase 60; DH, diapause hormone; PDK1/2, 3-phosphoinositide-dependent protein kinase 1; FoxO, Forkhead box protein O3.

Candidate Homo sapiens genes, from OCR of the figure and alias matching: INS, IGF1, PDK1, PDK2
